Curated chemical-gene interactions, Comparative Toxicogenomics Database
Organism: Oryctolagus cuniculus

Interactions in context:
- the compound inhibits the reaction [Telmisartan results in decreased activity of AGTR1 protein] (PMID 8220885)

Compound: Losartan (MeSH D019808)
